EC 3.4.22.1: cathepsin B (BRENDA) (part 10 of 17)
Reaction: Hydrolysis of proteins with broad specificity for peptide bonds. Preferentially cleaves -Arg-Arg-/- bonds in small molecule substrates (thus differing from cathepsin L). In addition to being an endopeptidase, shows peptidyl-dipeptidase activity, liberating C-terminal dipeptides

Protein in Mus musculus: studied in [Olstein 1983, Chan 1986, Gray 2001, Vasiljeva 2006, Vreemann 2009, Tu 2008, Vaeaenaenen 2008, Sun 2008, Vasiljeva 2008, Oberle 2010, Spencer 2009b, Dong 2009, Duncan 2009, Wang 2012, Wong 2013]; Ctsb (P10605) [Ebert 2004, Caglic 2009, Ni 2019, Xiaofei 2018, Demcsak 2019]; London APP mice and C57BL/6 mice [Hook 2008]; C57BL/6 mice [Ha 2008, Hook 2009, Moles 2009, Ha 2010]; male Kunming mice [Yan 2009]; female BALB/c nude mice [Zhang 2009]; C57/Bl mice [Terada 2010]; wild-type C57BL/6 mice, and mutant B6 Rag2-/- and SP6 Rag2-/- Tg mice [Lalanne 2010]; C57BL/6J mice [Johnson 2009]; male BALB/c mice [Oztay 2010]; Balb/c mice [Lemaire 2009]; CTSB (P07858) [Toomey 2014]; Ctsb (P10605) (TLR4-/- mice) [Chen 2018]
Natural substrates and products in Mus musculus: Proteins + H2O -> ? [Olstein 1983, Chan 1986]; Collagen IV + H2O -> ? (collagen IV of the basement membrane damaged by cathepsin B, that is released after mechanical injury, during initial post-traumatic stages, overview) [Vreemann 2009]; Laminin + H2O -> ? (laminin of the basement membrane damaged by cathepsin B, that is released after mechanical injury, during initial post-traumatic stages, overview) [Vreemann 2009]; the enzyme has a principle function in gross protein degradation of internalized proteins within endo-lysosomes, but cathepsins are also involved in the processing of precursor proteins to biologically active peptides in endosomes of entero-endocrine cells. Cathepsin B, released form intestinal mucosa due to mechanical injury, plays an important role in extracellular matrix damage and the onset of postoperative ileus, an inevitable consequence of abdominal surgery, in that it contributes to disintegration of the basement membrane of the gastrointestinal tract in early post-traumatic phases. Cathepsin B is best known for its critical contribution to enhanced tumor cell invasion and metastasis, including colorectal carcinomas, by degradation of extracellular matrix components [Vreemann 2009]; Gelatin + H2O -> ? [Tu 2008]; cathepsin B belongs to the lysosomal cysteine cathepsins, a third major class of matrix-degrading enzymes involved in tumor invasion and tissue remodeling. Cathepsin B is involved in matrix degradation at podosomes, cysteine protease inhibitors reduce matrix degradation and invasion in vitro [Tu 2008]; amyloid beta precursor protein + H2O -> ? (cathepsin B selectively cleaves the wild-type beta-secretase site but not the rare Swedish mutant beta-secretase site) [Hook 2008]; inhibitors of cathepsin B improve memory and reduce beta-amyloid in transgenic Alzheimer disease mice expressing the wild-type, but not the Swedish mutant, beta-secretase site of the amyloid precursor protein [Hook 2008]; cathepsin B is involved in the trafficking of TNF-alpha-containing vesicles to the plasma membrane in macrophages [Ha 2008]; TNF-alpha + H2O -> ? (cathepsin B is required for optimal posttranslational processing of TNF-alpha in response to the bacterial cell wall component lipopolysacchrides) [Ha 2008]; amyloid beta peptide + H2O -> ? (cathepsin B is involved in degradation of amyloid beta peptides, its inhibition can lead to amyloid beta accumulation, an early trigger of Alzheimer's disease, cystatin C regulates the enzyme negatively, CysC ablation ameliorates amyloid beta-associated neuronal and synaptic deficits in hippocampal circuits, neuroprotective effects of CysC ablation depend on CatB, overview) [Sun 2008]
Natural substrates and products in Mus musculus: absence of Ctsb significantly impairs development of high-grade invasive ductal carcinomas and reduces the metastatic burden in the lungs, and cancer cells lacking Ctsb exhibit significantly higher resistance to apoptosis induction by the lysosomotropic agent Leu-Leu-OMe [Vasiljeva 2008]; cathepsin B plays an essential role in the pathogenesis of fulminant hepatic failure, and the cathepsin B inhibitor CA-074me can attenuate apoptosis and liver injury, overview [Yan 2009]; amyloid-beta + H2O -> ? [Wang 2012]
Substrates and products in Mus musculus: benzoyl-DL-Arg-beta-naphthylamide + H2O -> benzoyl-DL-Arg + beta-naphthylamine [Olstein 1983]; benzoyl-Phe-Val-Arg-p-nitroanilide + H2O -> benzoyl-Phe-Val-Arg + p-nitroaniline [Olstein 1983]; benzoyl-Pro-Phe-Arg-p-nitroanilide + H2O -> benzoyl-Pro-Phe-Arg + p-nitroaniline [Olstein 1983]; benzyloxycarbonyl-Ala-Arg-Arg-4-methoxy-beta-naphthylamide + H2O -> benzyloxycarbonyl-Ala-Arg-Arg + 4-methoxy-beta-naphthylamine [Olstein 1983]; benzyloxycarbonyl-Val-Lys-Lys-Arg-4-methoxy-beta-naphthylamide + H2O -> ? + 4-methoxy-beta-naphthylamine [Olstein 1983]; Z-Arg-Arg-7-amido-4-methylcoumarin + H2O -> Z-Arg-Arg + 7-amino-4-methylcoumarin (pH 5, 1 mM EDTA, 4 mM DTT) [Ebert 2004]; benzyloxycarbonyl-Phe-Arg-7-amido-4-methylcoumarin + H2O -> benzyloxycarbonyl-L-Phe-Arg + 7-amino-4-methylcoumarin [Vasiljeva 2006]; Nalpha-benzoyl-Arg-Arg-7-amido-4-methylcoumarin + H2O -> Nalpha-benzoyl-Arg-Arg + 7-amino-4-methylcoumarin [Caglic 2009]; Nalpha-benzoyl-Phe-Arg-7-amido-4-methylcoumarin + H2O -> Nalpha-benzoyl-Phe-Arg + 7-amino-4-methylcoumarin [Caglic 2009]; Collagen IV + H2O -> ? [Vreemann 2009]; Laminin + H2O -> ? [Vreemann 2009]; N-benzyloxycarbonyl-Arg-Arg-7-amido-4-methylcoumarin + H2O -> N-benzyloxycarbonyl-Arg-Arg + 7-amino-4-methylcoumarin [Vreemann 2009]; N-benzyloxycarbonyl-Phe-Arg-7-amido-4-methylcoumarin + H2O -> N-benzyloxycarbonyl-Phe-Arg + 7-amino-4-methylcoumarin [Vreemann 2009]; N-benzoyl-Arg-Arg-7-amido-4-methylcoumarin + H2O -> N-benzoyl-Arg-Arg + 7-amino-4-methylcoumarin [Vaeaenaenen 2008]; N-benzoyl-Val-Asn-Leu-7-amido-4-methylcoumarin + H2O -> N-benzoyl-Val-Lys-Met + 7-amino-4-methylcoumarin (the substrate represents the wild-type beta-secretase site) [Hook 2008]; N-benzoyl-Val-Lys-Met-7-amido-4-methylcoumarin + H2O -> N-benzoyl-Val-Lys-Met + 7-amino-4-methylcoumarin (the substrate represents the wild-type beta-secretase site) [Hook 2008]; TNF-alpha + H2O -> ? [Ha 2008]; amyloid beta peptide + H2O -> ? [Sun 2008]; N-benzyloxycarbonyl-Arg-Arg-4-methylcoumarin 7-amide + H2O -> N-benzyloxycarbonyl-Arg-Arg + 7-amino-4-methylcoumarin [Dong 2009, Lemaire 2009]; N-benzyloxycarbonyl-Phe-Arg-4-methylcoumarin 7-amide + H2O -> N-benzyloxycarbonyl-Phe-Arg + 7-amino-4-methylcoumarin [Oztay 2010]; mouse T7 trypsinogen mutant D22A/K24G + H2O -> ? (engineering of a mouse T7 trypsinogen mutant (D22A,K24G), which is robustly activated by cathepsin B but cannot undergo autoactivation) [Demcsak 2019]
Activators (+) in Mus musculus: bafilomycin A1 induces lysosome-associated podosome-like structures and promotes degradation of extracellular gelatin [Tu 2008]; during in vivo liver fibrogenesis, caused by CCl4 administration, CtsB expression increases in hepatic stellate cells but not in hepatocytes [Moles 2009]; interferon-gamma [Lemaire 2009]
Inhibitors (-) in Mus musculus: antipain [Olstein 1983]; Chloroquine [Olstein 1983]; Elastatinal [Olstein 1983]; iodoacetic acid [Olstein 1983]; leupeptin [Olstein 1983, Dong 2009]; Peptidyl chloromethylketones [Olstein 1983]; acetyl-YVAD-chloromethyl ketone (caspase inhibitor, inhibition of enzyme contributes to neuroprotective properties of the inhibitor) [Gray 2001]; CA-074 [Ebert 2004]; CA-074Me [Ebert 2004]; CA-074 (specific inhibitor) [Vasiljeva 2006]; CA-074 (irreversible cathepsin B inhibitor) [Caglic 2009]; chicken cystatin [Caglic 2009]; CA-074 (cathepsin B-specific inhibitor) [Vreemann 2009]; bafilomycin [Tu 2008]; E64c [Tu 2008, Hook 2008]; E64d [Tu 2008, Hook 2008]; N-(L-3-trans-propylcarbonyl-oxirane-2-carbonyl)-L-isoleucyl-L-proline (i.e. CA074, a cathepsin B-selective inhibitor) [Tu 2008]; N-(L-3-trans-propylcarbonyl-oxirane-2-carbonyl)-L-isoleucyl-L-proline methyl ester (i.e. CA074Me, a cathepsin B-selective inhibitor) [Tu 2008]; HNO (from Angeli's salt or induced by LPS and IFN-gamma in RAW macrophages, causes DTT-irreversible inhibition and covalently and permanently inactivation of cathepsin B. Cathepsin B activity is reduced to 53%, 25%, and 57% of maximal activity in nonstimulated, LPS-, and IFN-gamma-treated cells, respectively. Endogenous NO production can provide direct protection for the less reactive protein cysteines by scavenging HNO. Additionally, endogenous cellular production of NO can rescue enzyme function by protective nitrosation of cysteines prior to exposure to HNO) [Vaeaenaenen 2008]; N-(L-3-trans-propylcarbonyl-oxirane-2-carbonyl)-L-isoleucyl-L-proline (i.e. CA074) [Hook 2008]; N-(L-3-trans-propylcarbonyl-oxirane-2-carbonyl)-L-isoleucyl-L-proline methyl ester (i.e. CA074Me) [Hook 2008]; cathepsin B inhibitor III (i.e. L-trans.epoxysuccinyl(propylamide)-Ile-Pro or 1-[3-methyl-2-[[3-(propylcarbamoyl)oxirane]-2-carbonyl]amino]pentanoylpyrrolidine-2-carboxylic acid) [Ha 2008]; cathepsin B inhibitor IV (i.e. CA074me or methyl 1-[3-methyl-2-[[3-(propylcarbamoyl)oxirane]-2-carbonyl]amino]pentanoylpyrrolidine-2-carboxylate, bone marrow-derived macrophages treated with the cathepsin B-specific chemical inhibitor CA074 methyl ester secret significantly less TNF-alpha than wild-type or nontreated macrophages) [Ha 2008]; the inhibition of cathepsin B causes accumulation of 26-kDa pro-TNF-containing vesicles [Ha 2008]; cystatin C (CysC or CST3, an endogenous inhibitor of cysteine proteases, including cathepsin B) [Sun 2008]; CA-074Me (a cathepsin B inhibitor) [Yan 2009]
Inhibitors (-) in Mus musculus: CA-074-Me (CA-074Me clearly inhibits cath-B expression in the subcutaneous heteroplastic pancreatic carcinoma model, and demonstrates an anti-neoplastic and anti-angiogenesis effect, overview) [Zhang 2009]; (acetatato-kO)[2-(1-methyl-2-oxo-2,3-dihydro-1H-1,4-benzodiazepin-5-yl-kN4)phenyl-kC1](pyridine)palladium(1+) [Spencer 2009b]; (acetatato-kO)[2-(1-methyl-2-oxo-2,3-dihydro-1H-1,4-benzodiazepin-5-yl-kN4)phenyl-kC1](triphenylphosphane)palladium(1+) [Spencer 2009b]; chloro[2-(1-methyl-2-oxo-2,3-dihydro-1H-1,4-benzodiazepin-5-yl-kN4)phenyl-kC1](pyridine)palladium(1+) [Spencer 2009b]; chloro[2-(1-methyl-2-oxo-2,3-dihydro-1H-1,4-benzodiazepin-5-yl-kN4)phenyl-kC1](triphenylphosphane)palladium(1+) [Spencer 2009b]; growth inhibition of B-16 cells by the palladacycle compounds, overview [Spencer 2009b]; [(1-methyl-5-phenyl-1H-1,4-benzodiazepin-2(3H)-one)PdCl]2 [Spencer 2009b]; [2-(1-benzyl-2-oxo-2,3-dihydro-1H-1,4-benzodiazepin-5-yl-kN4)phenyl-kC1](chloro)(pyridine)palladium(1+) [Spencer 2009b]; [2-(1-benzyl-2-oxo-2,3-dihydro-1H-1,4-benzodiazepin-5-yl-kN4)phenyl-kC1](chloro)(triphenylphosphane)palladium(1+) [Spencer 2009b]; [Pd2(1-methyl-5-phenyl-1H-1,4-benzodiazepin-2(3H)-one)2(m-1,2-ethanebis(diphenylphosphine))Cl2] (structure analysis by NMR spectroscopy and in the solid state by X-ray crystallography; structure analysis by NMR spectroscopy and in the solid state by X-ray crystallography. It inhibits cathepsin B, and also K562 leukemia cells with an IC50 value of 0.0043 mM after 1 h exposure) [Spencer 2009b]; CA-074-Me (a specific inhibitor, inhibits pro-interleukin-1beta processing in microglia) [Terada 2010]; E-64 (a broad cysteine protease inhibitor) [Terada 2010]; cathepsin B inhibitory activity of tetraene lactones from the fungus Talaromyces wortmannii, overview [Dong 2009]; wortmannilactone E (i.e. (19S)-(4S,7R)-7-[(1E,3E,5E,7E)-8-[(2S,5S,6S)-5,6-dihydro-5-hydroxy-3,5,6-trimethyl-2H-pyran-2-yl]nona-1,3,5,7-tetraen-1-yl]-4,6,7-trimethyl-2-oxabicyclo[2.2.1]heptane-3,5-dione, isolated from the culture medium of the soil filamentous fungus Talaromyces wortmannii, Chuxiong, Yunnan Province, China. Determination of structure and relative configuration by 1D- and 2D-NMR techniques, overview) [Dong 2009]; wortmannilactone F (i.e. (19R)-(4S,7R)-7-[(1E,3E,5E,7E)-8-[(2S,5R,6S)-5,6-dihydro-5-hydroxy-3,5,6-trimethyl-2H-pyran-2-yl]nona-1,3,5,7-tetraen-1-yl]-4,6,7-trimethyl-2-oxabicyclo[2.2.1]heptane-3,5-dione, isolated from the culture medium of the soil filamentous fungus Talaromyces wortmannii, Chuxiong, Yunnan Province, China. Determination of structure and relative configuration by 1D- and 2D-NMR techniques, overview) [Dong 2009]
Inhibitors (-) in Mus musculus: wortmannilactone G (i.e. methyl (2R)-2-[(3R,4R)-3-[(1E,3E,5E,7E)-8-[(2S,3R,6S)-3,6-dihydro-3-hydroxy-3,5,6-trimethyl-2H-pyran-2-yl]nona-1,3,5,7-tetraen-1-yl]-3,4-dimethyl-5-oxotetrahydrofuran-2-yl]propanoate, isolated from the culture medium of the soil filamentous fungus Talaromyces wortmannii, Chuxiong, Yunnan Province, China. Determination of structure and relative configuration by 1D- and 2D-NMR techniques, overview) [Dong 2009]; wortmannilactone H (i.e. (4S,7R)-7-[(1E,3E,5E,7E)-8-[(2S,3R,6S)-3,6-dihydro-3-hydroxy-3,6-dimethyl-2H-pyran-2-yl]nona-1,3,5,7-tetraen-1-yl]-4,6,7-trimethyl-2-oxabicyclo[2.2.1]heptane-3,5-dione, isolated from the culture medium of the soil filamentous fungus Talaromyces wortmannii, Chuxiong, in Chinas Yunnan Province. Determination of structure and relative configuration by 1D- and 2D-NMR techniques, overview) [Dong 2009]; CA-074-Me (a potent and specific CtsB inhibitor, CtsB inhibition blunts AKT phosphorylation in activated hepatic stellate cells in response to platelet-derived growth factor) [Moles 2009]; CA-074-Me (cathepsin B inhibitor IV. Inhibition of cathepsin B blocks MEK1 cleavage induced by anthrax lethal toxin through delaying LeTx release into the cytoplasm. The cathepsin B inhibitor prevents cell death induced by anthrax lethal toxin in RAW 264.7 macrophages) [Ha 2010]; CA-074-Me (i.e. [L-3-trans-(propylcarbamoyl)oxirane-2-carbonyl]-L-isoleucyl-L-proline methyl ester) [Duncan 2009]; benzyloxycarbonyl-L-phenylalanyl-alanine-fluoromethylketone (inhibits cathepsin B, treatment stimulates proliferation of type-II pneumocytes and improves degenerative alterations in injured lung occurring with liver injury induced by D-GalN/TNF-alpha, overview) [Oztay 2010]; CA-074-Me [Lemaire 2009]; lipopolysaccharides [Lemaire 2009]; NO [Lemaire 2009]; CysC (natural inhibitor of CatB. CysC deletion in knockout mice leads to an enhanced CatB activity) [Wang 2012]; L-3-trans-(propylcarbamoyl)oxirane-2-carbonyl-L-isoleucyl-L-proline (treatment with a cathepsin B inhibitor, leads to transient reduction of local induration, expression of inflammatory cytokines, and subsequent attenuation of the systemic adaptive immune response) [Toomey 2014]
Ki in Mus musculus: 0.00000125 mM for chicken cystatin [Caglic 2009]
IC50 in Mus musculus: 0.0000003 mM for E64c [Hook 2008]; 0.000002 mM for N-(L-3-trans-propylcarbonyl-oxirane-2-carbonyl)-L-isoleucyl-L-proline [Hook 2008]; IC50 values for growth inhibition of K-562 cells by palladacycles, overview [Spencer 2009b]; 0.003 mM for [Pd2(1-methyl-5-phenyl-1H-1,4-benzodiazepin-2(3H)-one)2(m-1,2-ethanebis(diphenylphosphine))Cl2] (pH not specified in the publication, temperature not specified in the publication) [Spencer 2009b]; 0.0043 mM for wortmannilactone E (pH 5.5, 22°C) [Dong 2009]; 0.006 mM for wortmannilactone H (pH 5.5, 22°C) [Dong 2009]; 0.0065 mM for wortmannilactone F (pH 5.5, 22°C) [Dong 2009]; 0.013 mM for wortmannilactone G (pH 5.5, 22°C) [Dong 2009]; 0.075 mM for leupeptin (pH 5.5, 22°C) [Dong 2009]
KM in Mus musculus: 0.0232 mM for benzoyl-Phe-Val-Arg-p-nitroanilide (liver enzyme) [Olstein 1983]; 0.0561 mM for benzyloxycarbonyl-Val-Lys-Lys-Arg-4-methoxy-beta-naphthylamide (tumor enzyme) [Olstein 1983]; 0.07 mM for benzyloxycarbonyl-Ala-Arg-Arg-4-methoxy-beta-naphthylamide (liver enzyme and tumor enzyme) [Olstein 1983]; 0.091 mM for benzyloxycarbonyl-Val-Lys-Lys-Arg-4-methoxy-beta-naphthylamide (liver enzyme) [Olstein 1983]; 0.18 mM for benzoyl-Phe-Val-Arg-p-nitroanilide (tumor enzyme) [Olstein 1983]; 0.2 mM for benzoyl-Pro-Phe-Arg-p-nitroanilide (liver enzyme) [Olstein 1983]; 0.59 mM for benzoyl-Pro-Phe-Arg-p-nitroanilide (tumor enzyme) [Olstein 1983]; 6.7 mM for benzoyl-DL-Arg-beta-naphthylamide (tumor enzyme) [Olstein 1983]; 24 mM for benzoyl-DL-Arg-beta-naphthylamide (liver enzyme) [Olstein 1983]; 0.043 mM for Nalpha-benzoyl-Phe-Arg-7-amido-4-methylcoumarin (pH 6.0, 37°C, recombinant enzyme) [Caglic 2009]; 0.226 mM for Nalpha-benzoyl-Arg-Arg-7-amido-4-methylcoumarin (pH 6.0, 37°C, recombinant enzyme) [Caglic 2009]
kcat in Mus musculus: 34 s-1 for Nalpha-benzoyl-Arg-Arg-7-amido-4-methylcoumarin (pH 6.0, 37°C, recombinant enzyme) [Caglic 2009]; 86 s-1 for Nalpha-benzoyl-Phe-Arg-7-amido-4-methylcoumarin (pH 6.0, 37°C, recombinant enzyme) [Caglic 2009]
Specific activity in Mus musculus: mercury-inflammation in mice is associated with a selective increase in activity of cysteine cathepsin B [Toomey 2014]
Function in Mus musculus: malfunction (genetic cathepsin B deficiency reduces beta-amyloid in transgenic mice expressing human wild-type amyloid precursor protein) [Hook 2009]; physiological function (apoptotic stimuli, e.g. exposure to etoposide, ultraviolet light, FasL or deprivation of interleukin-3, trigger lysosomal membrane permeability, leading to the release of cathepsins, dependent on Bax/Bak and components of the apoptosome, which activate death signaling pathways in the cytosol, overview. Cathepsin B does not contribute to the commitment step of apoptosis, as Bax and Bak do, but enhances the efficiency of apoptosis through an amplification loop) [Oberle 2010]; malfunction (cathespin-B is an important proteolytic enzyme involved in the disease course of invasion in many types of cancer. It correlates with the growth and angiogenesis of tumors, but not with the adhesion induced by CD44v6, in the subcutaneous heteroplastic pancreatic carcinoma model, overview) [Zhang 2009]; physiological function (cathepsin B is required for interleukin-1beta maturation, the maturation of pro-IL-1beta in chromogranin A-stimulated microglia is dependent on the enzymatic activities of both cathepsin B and caspase-1) [Terada 2010]; malfunction (CtsB inhibition blunts AKT phosphorylation in activated hepatic stellate cells in response to platelet-derived growth factor. CtsB inactivation mitigates CCl4-induced inflammation, hepatic stellate cell activation, and collagen deposition) [Moles 2009]; physiological function (cathepsins B and D drive hepatic stellate cell proliferation and promote their fibrogenic potential, the enzyme is required for transdifferentiation of the cells into myofibroblasts, overview. CtsB modulates the phosphoinositide 3-kinase/AKT pathway in activated mouse hepatic stellate cells, overview) [Moles 2009]; malfunction (cathepsin B-mediated autophagy flux facilitates the anthrax toxin receptor 2-mediated delivery of anthrax lethal factor, LeTx, into the cytoplasm, requiring lysosomal fusion with LeTx-containing endosomes. Anthrax lethal toxin is a virulence factor secreted by Bacillus anthracis and has direct cytotoxic effects on most cells once released into the cytoplasm. Inhibition of cathepsin B blocks MEK1 cleavage induced by anthrax lethal toxin through delaying LeTx release into the cytoplasm) [Ha 2010]; physiological function (CTSB is a lysosomal cysteine protease primarily involved in the degradation or processing of lysosomal proteins) [Ha 2010]
Function in Mus musculus: physiological function (infection with Neisseria gonorrhoeae induces cathepsin B in apical controlling of the downstream activities of NLRP3 including interleukin-1beta production, pyronecrosis, and HMGB1 release. NLRP3 mediates cell death in B-lymphocytes and macrophages, overview) [Duncan 2009]; physiological function (the TLR9 ligand CpG DNA inhibits the proliferation of pro-B, but not pre-B, cells by inducing caspase-independent cell death through a pathway that requires the expression of cathepsin B, mechanism, overview) [Lalanne 2010]; malfunction (the cathepsin family of endosomal proteases is required for proteolytic processing of several viruses during entry into host cells, cathepsins contribute to reovirus tropism, spread, and disease outcome. Mammalian reoviruses utilize cathepsins B, L, and S for disassembly of the virus outer capsid and activation of the membrane penetration machinery. The survival rate of Ctsb-/- mice infected with reovirus is enhanced in comparison to that of wild-type mice, viremia in wild-type and cathepsin-deficient mice following peroral inoculation, overview) [Johnson 2009]; metabolism (cathepsin B is involved in TNF-alpha-induced signal transduction pathways in lung cells) [Oztay 2010]; physiological function (cathepsin B acts as the main executor of caspase dependent or independent cell death in major organs including the liver, kidney, and lungs) [Oztay 2010]; malfunction (exposure of GSH-depleted B cells to NO-releasing compounds lowers their capacity to present a reduced and alkylated lysozyme due to inhibition of cathepsin B by NO, overview. Cells with a normal GSH content are protected from this inhibition) [Lemaire 2009]; physiological function (cathepsin B activity is necessary for TAP-HEL, a reduced and alkylated lysozyme, processing, it is essential for generation of the HEL-derived antigenic peptide recognized by B9.1 cells) [Lemaire 2009]; malfunction (CysC deletion in knockout mice leads to an enhanced CatB activity) [Wang 2012]; malfunction (enhancing CatB activity by CysC deletion significantly lowers total amyloid-betaand amyloid-beta42 levels in human amyloid precursor protein wild-type mice, whereas CatB deletion increases amyloidbeta levels) [Wang 2012]; malfunction (transgenic mice are generated overexpressing CatB under the control of a neuron-specific enolase promoter: Enhancing neuronal CatB activity in human amyloid precursor protein wild-type mice significantly lowers amyloidbeta42 levels) [Wang 2012]
Function in Mus musculus: malfunction (female Ctsb knockout mice, but not males, display a decrease of 31% in cholesterol absorption) [Wong 2013]; malfunction (fine-mapping studies along with gene expression efforts and studies in knockout animals identified Ctsb as a gender-dependent modifier of cholesterol absorption from the intestine) [Wong 2013]; physiological function (sensitivity to mHgIA is linked to an early cathepsin B regulated inflammatory response which is necessary for the subsequent adaptive autoimmune response leading to disease) [Toomey 2014]; metabolism (increase and leakage of CatB in microglia during aging are responsible for the increased generation of mitochondria-derived reactive oxygen species and proinflammatory mediators, culminating in memory impairment) [Ni 2019]; physiological function (the enzyme has critical role as activators of proinflammatory caspases-11 and the regulatory effect in LPS-induced caspases-11-dependent necrosis) [Chen 2018]
Expression in Mus musculus: up-regulated (chromogranin A markedly induces cathepsin B at both protein and mRNA levels, determined by real-time quantitative RT-PCR) [Terada 2010]; up-regulated (CTSB is a hypoxia-inducible factor-1-alpha-inducible gene) [Xiaofei 2018]
Localisation in Mus musculus: lysosome [Vasiljeva 2006, Ha 2008, Oberle 2010, Terada 2010, Dong 2009, Ha 2010, Duncan 2009, Lalanne 2010, Johnson 2009, Lemaire 2009, Demcsak 2019]; extracellular (release from intestine mucosa after mechanical injury and during initial post-traumatic stages) [Vreemann 2009]; lysosome (cathepsin B is an endo-lysosomal cysteine protease) [Vreemann 2009]; lysosome (lysosomes localized at podosomes) [Tu 2008]; secretory vesicle (regulated) [Hook 2008]; subcellular localization study, overview [Terada 2010]; lysosome (cathepsin B is expressed ubiquitously and represents the major portion of lysosomal enzymes) [Oztay 2010]; extracellular (RAW-264.7 cell culture supernatant) [Lemaire 2009]; cytosol [Chen 2018]
Source tissue in Mus musculus: fibrosarcoma cell [Olstein 1983]; liver [Olstein 1983, Yan 2009, Moles 2009, Johnson 2009, Oztay 2010]; neuronal cell [Gray 2001]; L-929 cell [Ebert 2004, Johnson 2009]; macrophage [Vasiljeva 2006, Duncan 2009]; mammary carcinoma cell [Vasiljeva 2006]; fibroblast (embryonic) [Caglic 2009]; enterocyte (at the basal poles of enterocytes facing the lamina propria) [Vreemann 2009]; epithelial cell [Vreemann 2009]; gut [Vreemann 2009]; ileum [Vreemann 2009]; intestine (mucosa and muscle, cathepsin B is abundantly expressed in endocytic compartments of all cells of the intestine) [Vreemann 2009]; fibroblast (protease v-Src-transformed fibroblasts) [Tu 2008]; NIH-3T3 cell [Tu 2008]; RAW-264.7 cell [Vaeaenaenen 2008, Lemaire 2009]; brain [Hook 2008, Sun 2008, Terada 2010, Johnson 2009]; hippocampus [Hook 2008, Sun 2008]; two mouse models of Alzheimer's Disease, consisting of one expressing human amyloid precursor protein containing the wild-type beta-secretase site and mutation at the beta-secretase site, London amyloid precursor protein mice, and the other expressing the Swe mutant beta-secretase site and the London mutation, Swedish/London amyloid precursor protein [Hook 2008]; bone marrow (macrophages) [Ha 2008]; macrophage (from bone marrow) [Ha 2008]; mammary gland [Vasiljeva 2008]; fibroblast [Oberle 2010, Oztay 2010]; monocyte [Oberle 2010, Duncan 2009]; pancreatic cancer cell (from subcutaneous heteroplastic pancreatic carcinoma, quantitative cathepsin B expression analysis and modelling) [Zhang 2009]; B-16 cell (a melanoma cell line) [Spencer 2009b]; microglia (isolated from the mixed primary cell cultures from the cerebral cortex of 3-day-old wild-type or CB-/- mice, activated by chromogranin A) [Terada 2010]; hepatic stellate cell (negligible expression of cathepsin B in hepatic stellate cells) [Moles 2009]; during in vivo liver fibrogenesis, caused by CCl4 administration, CtsB expression increases in hepatic stellate cells but not in hepatocytes [Moles 2009]; macrophage (bone marrow-derived) [Ha 2010]; B-lymphocyte [Lalanne 2010, Lemaire 2009]; heart [Johnson 2009]; intestine [Johnson 2009]; bronchial epithelial cell [Oztay 2010]; lung (mesothelial cells and fibroblasts) [Oztay 2010]; mesothelium [Oztay 2010]; cathepsin B is expressed ubiquitously and represents the major portion of lysosomal enzymes [Oztay 2010]; A20 cell (B cell line) [Lemaire 2009]; B-cell lymphoma cell [Lemaire 2009]; T-lymphocyte [Lemaire 2009]; microglia [Ni 2019]
Source tissue in Mus musculus: Hep-G2 cell [Xiaofei 2018]
Variants in Mus musculus: construction of cathepsin B transgenic mouse models for investigation of human pathologies [Caglic 2009]; expression of collagen IV is up-regulated in the intestine of cathepsin B-deficient mice [Vreemann 2009]; inhibitors of cathepsin B improve memory and reduce beta-amyloid in transgenic Alzheimer disease mice expressing the wild-type, but not the Swedish mutant, beta-secretase site of the amyloid precursor protein [Hook 2008]; bone marrow-derived macrophages from cathepsin B-deficient C57BL/6 mice and macrophages treated with the small interfering RNA against cathepsin B secret significantly less TNF-alpha than wild-type or nontreated macrophages [Ha 2008]; genetic ablation of CST3 in hAPP-J20 mice significantly lowers soluble amyloid beta levels, the relative abundance of amyloid beta 1-42, and plaque load. CysC removal also attenuates amyloid beta-associated cognitive deficits and behavioral abnormalities and restores synaptic plasticity in the hippocampus [Sun 2008]; high-grade mammary carcinomas in cathepsin B-deficient mice show reduced tumour cell proliferation and delayed development, tumour necrosis factor-alpha can reverse the effect, phenotype, overview [Vasiljeva 2008]; generation of cathepsin B deficient mice. Genetic cathepsin B deficiency reduces beta-amyloid in transgenic mice expressing human wild-type amyloid precursor protein. No phenotypes, overview [Hook 2009]; CTB knockout MEF cells are partially resistant to apoptosis induced by etoposide and IL-3 deprivation, but cannot be rescued from cell death in contrast to wild-type cells [Oberle 2010]; cathepsin B deficiency inhibits pro-interleukin-1beta processing and maturation in microglia, no observable expression of the cleaved IL-1beta in the hippocampus of the aged CB-/- mice [Terada 2010]; cathepsin B silencing or inhibition decreases hepatic stellate cell proliferation and the expression of phenotypic markers of hepatic stellate cell activation, overview [Moles 2009]; the TLR9 ligand CpG DNA inhibits the proliferation of pro-B, but not pre-B, cells by inducing caspase-independent cell death through a pathway that requires the expression of cathepsin B in Rag-deficient mice carrying an SP6 transgene, in which B lymphopoiesis is compromised, to reduce the size of the B lymphocyte precursor compartments in the bone marrow, phenotype, overview [Lalanne 2010]; survival rate of Ctsb-/- mice infected with reovirus is enhanced in comparison to that of wild-type mice [Johnson 2009]
Subunits in Mus musculus: three-dimensional enzyme structure, modeling, structure comparison to the human enzyme, overview [Caglic 2009]; x * 29000, mature cathepsin B, single-chain form, SDS-PAGE, x * 26000, mature cathepsin B, heavy-chain, SDS-PAGE [Terada 2010]

References:
[Olstein 1983] Olstein, A.D.; Liener, I.E. Comparative studies of mouse liver cathepsin B and an analogous tumor thiol proteinase (1983), J. Biol. Chem., 258, 11049-11056.
[Chan 1986] Chan, S.J; San Segundo, B.; McCormick, M.B.; Steiner, D. Nucleotide and predicted amino acid sequences of cloned human and mouse preprocathepsin B cDNAs (1986), Proc. Natl. Acad. Sci. USA, 83, 7721-7725.
[Gray 2001] Gray, J.; Haran, M.M.; Schneider, K.; Vesce, S.; Ray, A.M.; Owen, D.; White, I.R.; Cutler, P.; Davis, J.B. Evidence that inhibition of cathepsin-B contributes to the neuroprotective properties of caspase inhibitor Tyr-Val-Ala-Asp-chloromethyl ketone (2001), J. Biol. Chem., 276, 32750-32755.
[Ebert 2004] Ebert, D.H.; Kopecky-Bromberg, S.A.; Dermody, T.S. Cathepsin B is inhibited in mutant cells selected during persistent reovirus infection (2004), J. Biol. Chem., 279, 3837-3851.
[Vasiljeva 2006] Vasiljeva, O.; Papazoglou, A.; Krueger, A.; Brodoefel, H.; Korovin, M.; Deussing, J.; Augustin, N.; Nielsen, B.S.; Almholt, K.; Bogyo, M.; Peters, C.; Reinheckel, T. Tumor cell-derived and macrophage-derived cathepsin B promotes progression and lung metastasis of mammary cancer (2006), Cancer Res., 66, 5242-5250.
[Caglic 2009] Caglic, D.; Kosec, G.; Bojic, L.; Reinheckel, T.; Turk, V.; Turk, B. Murine and human cathepsin B exhibit similar properties: possible implications for drug discovery (2009), Biol. Chem., 390, 175-179.
[Vreemann 2009] Vreemann, A.; Qu, H.; Mayer, K.; Andersen, L.B.; Stefana, M.I.; Wehner, S.; Lysson, M.; Farcas, A.M.; Peters, C.; Reinheckel, T.; Kalff, J.; Brix, K. Cathepsin B release from rodent intestine mucosa due to mechanical injury results in extracellular matrix damage in early post-traumatic phases (2009), Biol. Chem., 390, 481-492.
[Tu 2008] Tu, C.; Ortega-Cava, C.F.; Chen, G.; Fernandes, N.D.; Cavallo-Medved, D.; Sloane, B.F.; Band, V.; Band, H. Lysosomal cathepsin B participates in the podosome-mediated extracellular matrix degradation and invasion via secreted lysosomes in v-Src fibroblasts (2008), Cancer Res., 68, 9147-9156.
[Vaeaenaenen 2008] Vaeaenaenen, A.J.; Salmenperae, P.; Hukkanen, M.; Miranda, K.M.; Harjula, A.; Rauhala, P.; Kankuri, E. Persistent susceptibility of cathepsin B to irreversible inhibition by nitroxyl (HNO) in the presence of endogenous nitric oxide (2008), Free Radic. Biol. Med., 45, 749-755.
[Hook 2008] Hook, V.Y.; Kindy, M.; Hook, G. Inhibitors of cathepsin B improve memory and reduce beta-amyloid in transgenic Alzheimer disease mice expressing the wild-type, but not the Swedish mutant, beta-secretase site of the amyloid precursor protein (2008), J. Biol. Chem., 283, 7745-7753.
[Ha 2008] Ha, S.D.; Martins, A.; Khazaie, K.; Han, J.; Chan, B.M.; Kim, S.O. Cathepsin B is involved in the trafficking of TNF-alpha-containing vesicles to the plasma membrane in macrophages (2008), J. Immunol., 181, 690-697.
[Sun 2008] Sun, B.; Zhou, Y.; Halabisky, B.; Lo, I.; Cho, S.H.; Mueller-Steiner, S.; Devidze, N.; Wang, X.; Grubb, A.; Gan, L. Cystatin C-cathepsin B axis regulates amyloid beta levels and associated neuronal deficits in an animal model of Alzheimers disease (2008), Neuron, 60, 247-257.
[Vasiljeva 2008] Vasiljeva, O.; Korovin, M.; Gajda, M.; Brodoefel, H.; Bojic, L.; Krueger, A.; Schurigt, U.; Sevenich, L.; Turk, B.; Peters, C.; Reinheckel, T. Reduced tumour cell proliferation and delayed development of high-grade mammary carcinomas in cathepsin B-deficient mice (2008), Oncogene, 27, 4191-4199.
[Yan 2009] Yan, B.Z.; Wang, W.; Chen, L.Y.; Bi, M.R.; Lu, Y.J.; Li, B.X.; Yang, B.S. Role of cathepsin B-mediated apoptosis in fulminant hepatic failure in mice (2009), World J. Gastroenterol., 15, 1231-1236.
[Hook 2009] Hook, V.Y.; Kindy, M.; Reinheckel, T.; Peters, C.; Hook, G. Genetic cathepsin B deficiency reduces beta-amyloid in transgenic mice expressing human wild-type amyloid precursor protein (2009), Biochem. Biophys. Res. Commun., 386, 284-288.
[Oberle 2010] Oberle, C.; Huai, J.; Reinheckel, T.; Tacke, M.; Rassner, M.; Ekert, P.G.; Buellesbach, J.; Borner, C. Lysosomal membrane permeabilization and cathepsin release is a Bax/Bak-dependent, amplifying event of apoptosis in fibroblasts and monocytes (2010), Cell Death Differ., 17, 1167-1178.
[Zhang 2009] Zhang, C.; Sun, J.B.; Liu, D.C.; Cui, Y.Q.; Liu, S.; Sun, H.C. Preliminary research on the pathological role of cathepsin-B in subcutaneous heteroplastic pancreatic carcinoma in nude mice (2009), Chin. Med. Sci., 122, 2489-2496.
[Spencer 2009b] Spencer, J.; Rathnam, R.P.; Motukuri, M.; Kotha, A.K.; Richardson, S.C.; Hazrati, A.; Hartley, J.A.; Male, L.; Hursthouse, M.B. Synthesis of a 1,4-benzodiazepine containing palladacycle with in vitro anticancer and cathepsin B activity (2009), Dalton Trans., 2009, 4299-4303.
[Terada 2010] Terada, K.; Yamada, J.; Hayashi, Y.; Wu, Z.; Uchiyama, Y.; Peters, C.; Nakanishi, H. Involvement of cathepsin B in the processing and secretion of interleukin-1beta in chromogranin A-stimulated microglia (2010), Glia, 58, 114-124.
[Dong 2009] Dong, Y.; Lin, J.; Lu, X.; Zheng, Z.; Ren, X.; Zhang, H.; He, J.; Yang, J. Cathepsin B inhibitory tetraene lactones from the fungus Talaromyces wortmannii (2009), Helv. Chim. Acta, 92, 567-574.
[Moles 2009] Moles, A.; Tarrats, N.; Fernandez-Checa, J.C.; Mari, M. Cathepsins B and D drive hepatic stellate cell proliferation and promote their fibrogenic potential (2009), Hepatology, 49, 1297-1307.
[Ha 2010] Ha, S.D.; Ham, B.; Mogridge, J.; Saftig, P.; Lin, S.; Kim, S.O. Cathepsin B-mediated autophagy flux facilitates the anthrax toxin receptor 2-mediated delivery of anthrax lethal factor into the cytoplasm (2010), J. Biol. Chem., 285, 2120-2129.
[Duncan 2009] Duncan, J.A.; Gao, X.; Huang, M.T.; OConnor, B.P.; Thomas, C.E.; Willingham, S.B.; Bergstralh, D.T.; Jarvis, G.A.; Sparling, P.F.; Ting, J.P. Neisseria gonorrhoeae activates the proteinase cathepsin B to mediate the signaling activities of the NLRP3 and ASC-containing inflammasome (2009), J. Immunol., 182, 6460-6469.
[Lalanne 2010] Lalanne, A.I.; Moraga, I.; Hao, Y.; Pereira, J.P.; Alves, N.L.; Huntington, N.D.; Freitas, A.A.; Cumano, A.; Vieira, P. CpG inhibits pro-B cell expansion through a cathepsin B-dependent mechanism (2010), J. Immunol., 184, 5678-5685.
[Johnson 2009] Johnson, E.M.; Doyle, J.D.; Wetzel, J.D.; McClung, R.P.; Katunuma, N.; Chappell, J.D.; Washington, M.K.; Dermody, T.S. Genetic and pharmacologic alteration of cathepsin expression influences reovirus pathogenesis (2009), J. Virol., 83, 9630-9640.
[Oztay 2010] Oztay, F.; Gezginci-Oktayoglu, S.; Bayrak, B.B.; Yanardag, R.; Bolkent, S. Cathepsin B inhibition improves lung injury associated to D-galactosamine/tumor necrosis factor-alpha-induced liver injury in mice (2010), Mol. Cell. Biochem., 333, 65-72.
[Lemaire 2009] Lemaire, G.; Guittet, O.; Vesin, M.; Lepoivre, M.; Cottet, M. Glutathione depletion reveals impairment of antigen processing and inhibition of cathepsin activity by nitric oxide in antigen-presenting cells (2009), Mol. Immunol., 46, 1100-1108.
[Wang 2012] Wang, C.; Sun, B.; Zhou, Y.; Grubb, A.; Gan, L. Cathepsin B degrades amyloid-beta in mice expressing wild-type human amyloid precursor protein (2012), J. Biol. Chem., 287, 39834-39841.
[Wong 2013] Wong, W.P.; Altemus, J.B.; Hester, J.F.; Chan, E.R.; Cote, J.F.; Serre, D.; Sehayek, E. Cathepsin B is a novel gender-dependent determinant of cholesterol absorption from the intestine (2013), J. Lipid Res., 54, 816-822.
[Toomey 2014] Toomey, C.B.; Cauvi, D.M.; Hamel, J.C.; Ramirez, A.E.; Pollard, K.M. Cathepsin B regulates the appearance and severity of mercury-induced inflammation and autoimmunity (2014), Toxicol. Sci., 142, 339-349.
[Ni 2019] Ni, J.; Wu, Z.; Stoka, V.; Meng, J.; Hayashi, Y.; Peters, C.; Qing, H.; Turk, V.; Nakanishi, H. Increased expression and altered subcellular distribution of cathepsin B in microglia induce cognitive impairment through oxidative stress and inflammatory response in mice (2019), Aging Cell, 18, e12856 .
[Xiaofei 2018] Xiaofei, C.; Yanqing, L.; Dongkai, Z.; Dong, C.; Feng, Z.; Weilin, W. Identification of cathepsin B as a novel target of hypoxia-inducible factor-1-alpha in HepG2 cells (2018), Biochem. Biophys. Res. Commun., 503, 1057-1062 .
[Chen 2018] Chen, N.; Ou, Z.; Zhang, W.; Zhu, X.; Li, P.; Gong, J. Cathepsin B regulates non-canonical NLRP3 inflammasome pathway by modulating activation of caspase-11 in Kupffer cells (2018), Cell Prolif., 51, e12487 .
[Demcsak 2019] Demcsak, A.; Geisz, A.; Sahin-Toth, M. Engineering mouse cationic trypsinogen for rapid and selective activation by cathepsin B (2019), Sci. Rep., 9, 9188 .